IAA-amino acid hydrolase
KEGG ortholog K14664
Symbol: ILR1
EC: 3.5.1.-

## Functional classification
KEGG Orthology (KO) > Brite Hierarchies > Protein families: metabolism > Peptidases and inhibitors
Peptidases and inhibitors > Metallo peptidases > Family M20

## Genes in model organisms
Arabidopsis thaliana (thale cress): ILL5, ILR1, ILL3, ILL1, ILL2
Oryza sativa japonica (Japanese rice): ILL2, ILL3, 4334708, ILL5, ILL7, ILL8, 4342840

## Cross-references
GO: 0010178

## References
Bartel B and Fink GR. ILR1, an amidohydrolase that releases active indole-3-acetic acid from conjugates. Science 268:1745-8 (1995) PMID:7792599
LeClere S et al. Characterization of a family of IAA-amino acid conjugate hydrolases from Arabidopsis. J Biol Chem 277:20446-52 (2002) PMID:11923288
